Caption: The proposed signaling pathway for cathelicidin to promote proliferation of rat gastric epithelial cells. AG1478: epidermal growth factor receptor kinase inhibitor; U0126: kinase (ERK) kinase (MEK)-specific inhibitor; GM6001: matrix metalloproteinase inhibitor; TGFα siRNA: small interfering RNA targeting rat TGFα.
Paper: Cathelicidins in inflammation and tissue repair: Potential therapeutic applications for gastrointestinal disorders. William Ka Kei Wu, et al. Acta Pharmacol Sin. 2010 Sep;31(9):1118-1122. PMC4002301, F3
Pathway figure: The proposed signaling pathway for cathelicidin to promote proliferation of rat gastric epithelial cells
